tetrahydrofuran
Mus musculus, Comparative Toxicogenomics Database, MeSH C018674

Tetrahydrofuran results in increased expression of mRNA:
- Cyp1a2, Cyp2b10 (PMID 28495613)

Tetrahydrofuran results in increased activity of protein:
- Cyp2b10 (PMID 28495613)

Interactions in context:
- NR1I2 protein affects the reaction [tetrahydrofuran results in increased expression of CYP1A2 mRNA] (PMID 28495613)
- NR1I3 protein affects the reaction [tetrahydrofuran results in increased expression of CYP1A2 mRNA] (PMID 28495613)
- NR1I2 protein affects the reaction [tetrahydrofuran results in increased expression of CYP2B10 mRNA] (PMID 28495613)
- NR1I3 protein affects the reaction [tetrahydrofuran results in increased expression of CYP2B10 mRNA] (PMID 28495613)

Effects on cell and tissue processes:
- NR1I2 protein affects the reaction [tetrahydrofuran results in increased cell population proliferation], in Hepatocytes (PMID 28495613)
- NR1I3 protein affects the reaction [tetrahydrofuran results in increased cell population proliferation], in Hepatocytes (PMID 28495613)
- tetrahydrofuran results in increased cell population proliferation, in Hepatocytes (PMID 28495613)
